enabled by tcn2 Drer
Organism: Danio rerio
Type: Gene Ontology causal activity model

Activities:
1. cobalamin binding, enabled by tcn2 [PMID 30237171]
2. cobalamin binding, enabled by tcnba [PMID 30237171]
3. cobalamin binding, enabled by tcnbb [PMID 30237171]

Gene products: tcn2, tcnba, tcnbb